MNXR204502: reaction in the MetaNetX namespace

Reaction: CDP (MNXM1102191) + beta-D-fructose 1,6-bisphosphate (MNXM1364229) + H(+) (MNXM1) = CTP (MNXM1103718) + keto-D-fructose 6-phosphate (MNXM89629)
Mass and charge balanced.
Compounds:
- CDP (MNXM1102191; chebi:58069), C9H12N3O11P2, charge -3, SMILES NC1=NC(=O)N([C@@H]2O[C@H](COP(=O)([O-])OP(=O)([O-])[O-])[C@@H](O)[C@H]2O)C=C1
- beta-D-fructose 1,6-bisphosphate (MNXM1364229; chebi:32966), C6H10O12P2, charge -4, SMILES O=P([O-])([O-])OC[C@H]1O[C@](O)(COP(=O)([O-])[O-])[C@@H](O)[C@@H]1O
- H(+) (MNXM1; mnx:PROTON), H, charge 1, SMILES [H+]
- CTP (MNXM1103718; chebi:37563), C9H12N3O14P3, charge -4, SMILES NC1=NC(=O)N([C@@H]2O[C@H](COP(=O)([O-])OP(=O)([O-])OP(=O)([O-])[O-])[C@@H](O)[C@H]2O)C=C1
- keto-D-fructose 6-phosphate (MNXM89629; chebi:57579), C6H11O9P, charge -2, SMILES O=C(CO)[C@@H](O)[C@H](O)[C@H](O)COP(=O)([O-])[O-]

The same reaction in each source database:
- VMH CTPF6PT: D-Fructose 6-phosphate + CTP => h + CDP + D-Fructose 1,6-bisphosphate
